Relations of Homo sapiens ARPIN in Comparative Toxicogenomics Database, through Pathway Commons

ARPIN is affected by (+)-catechin [PMID 24763279]; 17beta-estradiol [PMID 21453500]; Delta(9)-tetrahydrocannabinol [PMID 29691375]; Licochalcone B [PMID 33647349]; N(alpha)-methyl-L-tryptophan [PMID 31054353]; S-(1,2-dichlorovinyl)-L-cysteine [PMID 35811015]; acrylamide [PMID 32763439]; aristolochic acid A [PMID 33212167]; benzo[a]pyrene [PMID 27901495]; butanal [PMID 26079696]; copper(II) sulfate [PMID 19549813]; doxorubicin [PMID 29803840]; entinostat [PMID 27188386]; leflunomide [PMID 28988120]; lipopolysaccharide [PMID 35811015]; methylmercury chloride [PMID 28001369]; permethrin [PMID 37047231]; progesterone [PMID 21453500]; silicon dioxide [PMID 25895662]; sunitinib [PMID 31533062]; urethane [PMID 28818685].